MNXR179259: undecaprenol-phosphate galactosephosphotransferase

Reaction: UDP-alpha-D-galactose + di-trans,octa-cis-undecaprenyl phosphate = UMP + Undecaprenyl-diphosphate-galactose
Not balanced or not checked.
Compounds:
- UDP-alpha-D-galactose (MNXM1104754; chebi:66914), C15H22N2O17P2, charge -2, SMILES O=C1C=CN([C@@H]2O[C@H](COP(=O)([O-])OP(=O)([O-])O[C@H]3O[C@H](CO)[C@H](O)[C@H](O)[C@H]3O)[C@@H](O)[C@H]2O)C(=O)N1
- di-trans,octa-cis-undecaprenyl phosphate (MNXM1372532; chebi:60392), C55H89O4P, charge -2, SMILES CC(C)=CCC/C(C)=C/CC/C(C)=C/CC/C(C)=C\CC/C(C)=C\CC/C(C)=C\CC/C(C)=C\CC/C(C)=C\CC/C(C)=C\CC/C(C)=C\CC/C(C)=C\COP(=O)([O-])[O-]
- UMP (MNXM1104823; chebi:57865), C9H11N2O9P, charge -2, SMILES O=C1C=CN([C@@H]2O[C@H](COP(=O)([O-])[O-])[C@@H](O)[C@H]2O)C(=O)N1
- Undecaprenyl-diphosphate-galactose (MNXM147330; biggM:udcdpgal)

The same reaction in each source database:
- ModelSEED rxn30536 (undecaprenol-phosphate galactosephosphotransferase; UDCPGT): UDP-galactose + di-trans,poly-cis-Undecaprenyl phosphate = UMP + Undecaprenyl diphosphate galactose
